Expression profile of genes in Hepatic fibrosis pathway for Pre_S cohort
Analyzing pre-symptomatic tissue to gain insights into the molecular and mechanistic origins of late-onset degenerative trinucleotide repeat disease. Yongjun Chu, et al. Nucleic Acids Res. 2020 Jul 9;48(12):6740-6758. PMC7337964, F9

Expression profile of genes in Hepatic fibrosis pathway for Pre_S cohort. FPKM > 1.5, fold change > 1.5, FDR ≤ 0.05. The six largest fold changes in gene expression (FN1, COL4A2,CTGF, COL9A3, COL5A, KDR) (Figure ) are boxed.

Text mining of the figure suggests these Homo sapiens genes: TNFRSF11B, IL10RA, FN1, COL18A1, TLR4, COL1A1, EDN1, IGF1, IGFBP4, BCL2, COL16A1, BAMBI, FLT1, IL1RAP, FAS, IGFBP5, TGFB2, TGFBR1, IFNGR1, ECE1, TGFBR2, COL1A2, FGFR2, COL3A1, IGFBP3, SERPINE1, NFKB1, SMAD7, COL11A2, COL27A1, CSF1, MYH14, VEGFA, KDR, CXCL8, CXCL3
Text mining of the figure suggests these Mus musculus genes: Tnfrsf11b, Il10ra, Fn1, Col18a1, Tlr4, Col1a1, Edn1, Igf1, Igfbp4, Bcl2, Col16a1, Bambi, Flt1, Il1rap, Fas, Igfbp5, Tgfb2, Tgfbr1, Ifngr1, Ece1, Tgfbr2, Col1a2, Fgfr2, Col3a1, Igfbp3, Serpine1, Nfkb1, Smad7, Col11a2, Col27a1, Csf1, Myh14, Vegfa, Kdr, Cxcl3
